Organism: Paraburkholderia phytofirmans (strain DSM 17436 / LMG 22146 / PsJN) (Burkholderia phytofirmans)

Sub-pathway: L-homocysteine from S-adenosyl-L-homocysteine
Step 1 of 1: Adenosylhomocysteinase, gene ahcY (Bphyt_3758), UniProt B2T6X2, EC 3.13.2.1
  S-adenosyl-L-homocysteine + H2O = L-homocysteine + adenosine [RHEA:21708]
  Cofactors: NAD(+)
  Location: Cytoplasm
  Evidence for the pathway: by sequence model

Pathway: L-homocysteine biosynthesis (amino-acid biosynthesis) in Paraburkholderia phytofirmans (strain DSM 17436 / LMG 22146 / PsJN) (Burkholderia phytofirmans).
